OptFlux repository model iCyc792: hydrogen oxidation II (aerobic, NAD)
Organism: an organism that the file does not name
1 reaction and 5 genes.
The model file names no subsystems; reactions are grouped by the subsystem or pathway that their identifiers have in BiGG, VMH, KEGG or MetaCyc, so a group may be only a fragment of its pathway.

reaction | equation | compartment | EC | gene rule | PMID
Hydrogen:NAD+ oxidoreductase | NAD + H2 → NADH + H+ | cytosol | 1.12.1.2 | (PCC7424_4163 and PCC7424_4160) and PCC7424_4164 and PCC7424_4167 and PCC7424_4166 | -